EC 1.1.2.11: glucoside 3-dehydrogenase (cytochrome c) (BRENDA)
Synonyms: ACO, Atu4377, D-aldohexopyranoside dehydrogenase, D-aldohexopyranoside:cytochrome c oxidoreductase, D-aldohexoside:cytochrome c oxidoreductase, D-glucoside 3-dehydrogenase, glucose 3-dehydrogenase, hexopyranoside-cytochrome c oxidoreductase
MetaCyc pathways: lactose degradation II; sucrose degradation VII (sucrose 3-dehydrogenase)

Protein in Agrobacterium fabrum: Atu4377 (A9CGJ1) (i.e. catalytic subunit I, Gtd1) [Miyazaki 2018]; studied in [Nakamura 1977]
Substrates and products in Agrobacterium fabrum: methyl alpha-D-glucoside + cytochrome c -> methyl alpha-D-3-oxoglucoside + reduced cytochrome c [Miyazaki 2018]; methyl alpha-D-glucoside + phenazine methosulfate -> methyl alpha-D-3-oxoglucoside + reduced phenazine methosulfate [Miyazaki 2018]
Cofactors in Agrobacterium fabrum: FAD [Miyazaki 2018]; [3Fe-4S]-center (the catalytic subunit contains an 3Fe-4S iron-sulfur cluster that acts as an electron acceptor for electrons from FAD in the oxidative half reaction) [Miyazaki 2018]
KM in Agrobacterium fabrum: 0.0034 mM for cytochrome c (pH 7, 23°C) [Miyazaki 2018]; 3.2 mM for methyl alpha-D-glucoside (pH 7, 23°C) [Miyazaki 2018]
Function in Agrobacterium fabrum: metabolism (In the catalytic subunit, the reductive half reaction occurs using FAD as the electron acceptor, and the 3Fe-4S iron sulfur cluster then accepts the electron from reduced FAD. The reduced iron-sulfur cluster transfers the electron to the external cytochrome c-like molecule) [Miyazaki 2018]
Expression in Agrobacterium fabrum: up-regulated (expression is induced by growth on cellobiose, alpha-methylglucoside, 3-methylglucoside, kojibiose, and sophorose. Induction by sucrose, maltose, alpha,alpha-trehalose, melibiose, and lactose is weak. ACO induction is not repressed by D-glucose, it is repressed by succinate, malate, and fumarate) [Nakamura 1977]
Subunits in Agrobacterium fabrum: x * 63350, catalytic subunit I, calculated from sequence [Miyazaki 2018]; enzyme is composed of the G3DH catalytic subunit I, G3DH hitch-hiker subunit II, and cytochrome c like molecule CYTc [Miyazaki 2018]
Cloning in Agrobacterium fabrum: expression in Escherichia coli [Miyazaki 2018]
Purification in Agrobacterium fabrum: recombinant catalytic subunit I and G3DH hitch-hiker subunit II, purified by Ni2+ affinity chromatography followed by anion exchange chromatography [Miyazaki 2018]
Names used in Agrobacterium fabrum: Atu4377 [Miyazaki 2018]; ACO [Nakamura 1977]; D-aldohexopyranoside:cytochrome c oxidoreductase [Nakamura 1977]

Protein in Leeuwenhoekiella marinoflava: studied in [Tsugawa 1996]
Substrates and products in Leeuwenhoekiella marinoflava: 1,5-anhydro-D-glucitol + 2,6-dichlorophenolindophenol -> ? + reduced 2,6-dichlorophenolindophenol [Tsugawa 1996]; 2-deoxy-D-glucose + phenazine methosulfate -> 2-deoxy-3-dehydro-D-glucose + reduced phenazine methosulfate [Tsugawa 1996]; D-galactose + phenazine methosulfate -> 3-dehydro-D-galactose + reduced phenazine methosulfate [Tsugawa 1996]; D-glucose + phenazine methosulfate -> 3-dehydro-D-gluose + reduced phenazine methosulfate [Tsugawa 1996]; methyl alpha-D-glucoside + 2,6-dichlorophenolindophenol -> methyl alpha-D-3-oxoglucoside + reduced 2,6-dichlorophenolindophenol [Tsugawa 1996]; no substrate: 3-O-methyl-D-glucose [Tsugawa 1996]
Inhibitors (-) in Leeuwenhoekiella marinoflava: not inhibitory: EDTA [Tsugawa 1996]
KM in Leeuwenhoekiella marinoflava: 5.5 mM for D-glucose (pH 8, 37°C) [Tsugawa 1996]; 6.6 mM for 1,5-anhydro-D-glucitol (pH 8, 37°C) [Tsugawa 1996]
Localisation in Leeuwenhoekiella marinoflava: membrane [Tsugawa 1996]
Subunits in Leeuwenhoekiella marinoflava: x * 67000, SDS-PAGE [Tsugawa 1996]
pH optimum in Leeuwenhoekiella marinoflava: 8 [Tsugawa 1996]
Temperature optimum in Leeuwenhoekiella marinoflava: 55 °C [Tsugawa 1996]
Purification in Leeuwenhoekiella marinoflava: from membrane fraction [Tsugawa 1996]

Protein in Halomonas sp.: obsolete genus name: Deleya [Kojima 1999]
Substrates and products in Halomonas sp.: alpha-methyl-D-glucoside + acceptor -> 3-keto-alpha-methyl-glucoside + reduced acceptor (ability to induce glucoside 3-dehydrogenase) [Kojima 1999]; lactose + acceptor -> ? (ability to induce glucoside 3-dehydrogenase, massive production of glucoside 3-dehydrogenase by using minimal medium containing 0.8%, w/v, lactose) [Kojima 1999]; maltose + acceptor -> ? (no inducer for glucoside 3-dehydrogenase) [Kojima 1999]; sucrose + acceptor -> 3-dehydro-alpha-D-glucosyl-beta-D-fructofuranoside + reduced acceptor (no inducer for glucoside 3-dehydrogenase) [Kojima 1999]
Specific activity in Halomonas sp.: 0.56 µmol/min/mg (carbon source: alpha-methyl-D-glucoside) [Kojima 1999]; 0.74 µmol/min/mg (carbon source: isopropyl-thiogalactopyranoside) [Kojima 1999]; 0.86 µmol/min/mg (carbon source: lactose) [Kojima 1999]
Subunits in Halomonas sp.: monomer (1 * 67000) [Kojima 1999]
Molecular weight in Halomonas sp.: 67000 Da [Kojima 1999]
Cloning in Halomonas sp.: gene encoding glucose 3-dehydrogenase cloned and expressed in Escherichia coli, open reading frame of 1686 nucleotides, FAD binding motif found in the N-terminal region of the gene [Kojima 1999]
Names used in Halomonas sp.: glucose 3-dehydrogenase [Kojima 1999]

Protein in Leeuwenhoekiella marinoflava IFO 14170: studied in [Tsugawa 1996]
Substrates and products in Leeuwenhoekiella marinoflava IFO 14170: 1,5-anhydro-D-glucitol + 2,6-dichlorophenolindophenol -> ? + reduced 2,6-dichlorophenolindophenol [Tsugawa 1996]; 2-deoxy-D-glucose + phenazine methosulfate -> 2-deoxy-3-dehydro-D-glucose + reduced phenazine methosulfate [Tsugawa 1996]; D-galactose + phenazine methosulfate -> 3-dehydro-D-galactose + reduced phenazine methosulfate [Tsugawa 1996]; D-glucose + phenazine methosulfate -> 3-dehydro-D-gluose + reduced phenazine methosulfate [Tsugawa 1996]; no substrate: 3-O-methyl-D-glucose [Tsugawa 1996]

Protein in Halomonas sp. alpha-15: obsolete genus name: Deleya [Kojima 1999]
Substrates and products in Halomonas sp. alpha-15: alpha-methyl-D-glucoside + acceptor -> 3-keto-alpha-methyl-glucoside + reduced acceptor (ability to induce glucoside 3-dehydrogenase) [Kojima 1999]; lactose + acceptor -> ? (ability to induce glucoside 3-dehydrogenase, massive production of glucoside 3-dehydrogenase by using minimal medium containing 0.8%, w/v, lactose) [Kojima 1999]; maltose + acceptor -> ? (no inducer for glucoside 3-dehydrogenase) [Kojima 1999]; sucrose + acceptor -> 3-dehydro-alpha-D-glucosyl-beta-D-fructofuranoside + reduced acceptor (no inducer for glucoside 3-dehydrogenase) [Kojima 1999]

Protein in Agrobacterium fabrum C58: Atu4377 (A9CGJ1) (i.e. catalytic subunit I, Gtd1) [Miyazaki 2018]
Substrates and products in Agrobacterium fabrum C58: methyl alpha-D-glucoside + cytochrome c -> methyl alpha-D-3-oxoglucoside + reduced cytochrome c [Miyazaki 2018]; methyl alpha-D-glucoside + phenazine methosulfate -> methyl alpha-D-3-oxoglucoside + reduced phenazine methosulfate [Miyazaki 2018]

Protein in Flavobacterium saccharophilum: studied in [Takeuchi 1988]
Natural substrates and products in Flavobacterium saccharophilum: methyl alpha-D-glucoside + cytochrome c551 -> methyl alpha-D-3-oxoglucoside + ferrous cytochrome c551 (substrate cytochrome c551 has a molecular mass of 15500) [Takeuchi 1988]
Localisation in Flavobacterium saccharophilum: soluble (substrate cytochrome c551 is membrane-bound) [Takeuchi 1988]

References:
[Kojima 1999] Kojima, K.; Tsugawa, W.; Hamahuji, T.; Watazu, Y.; Sode, K. Effect of growth substrates on production of new soluble glucose 3-dehydrogenase in Halomonas (Deleya) sp. alpha-15 (1999), Appl. Biochem. Biotechnol., 77-79, 827-834.
[Tsugawa 1996] Tsugawa, W.; Horiuchi, S.; Tanaka, M.; Wake, H.; Sode, K. Purification of a marine bacterial glucose dehydrogenase from Cytophaga marinoflava and its application for measurement of 1,5-anhydro-D-glucitol (1996), Appl. Biochem. Biotechnol., 56, 301-310 .
[Miyazaki 2018] Miyazaki, R.; Yamazaki, T.; Yoshimatsu, K.; Kojima, K.; Asano, R.; Sode, K.; Tsugawa, W. Elucidation of the intra- and inter-molecular electron transfer pathways of glucoside 3-dehydrogenase (2018), Bioelectrochemistry, 122, 115-122 .
[Nakamura 1977] Nakamura, L.; Tyler, D. Induction of D aldohexoside cytochrome c oxidoreductase in Agrobacterium tumefaciens (1977), J. Bacteriol., 129, 830-835 .
[Takeuchi 1988] Takeuchi, M.; Asano, N.; Kameda, Y.; Matsui, K. Physiological role of glucoside 3-dehydrogenase and cytochrome c551 in the sugar oxidizing system of Flavobacterium saccharophilum (1988), J. Biochem., 103, 938-943 .